MNXR202432: reaction in the MetaNetX namespace

Reaction: Na(+) [side 1] + guanine [side 1] = Na(+) [side 2] + guanine [side 2]
Mass and charge balanced. Transport between compartments.

The same reaction in each source database:
- Rhea 76283: guanine(out) + Na(+)(out) = guanine(in) + Na(+)(in)
